RBM41 (RNA binding motif protein 41)
Signalling relations curated in SPIKE. Organism: Homo sapiens.

Interacts with: HNRNPC (Y2H) [PMID 16189514, 17145710]; CCDC85B (Y2H) [PMID 16189514]; RALYL (Y2H) [PMID 16189514]; HNRNPK (Y2H) [PMID 16189514, 17145710]